Pathway figure: Decreased Hepatotoxic Bile Acid Composition and Altered Synthesis in Progressive Human Nonalcoholic Fatty Liver Disease
Paper: Decreased Hepatotoxic Bile Acid Composition and Altered Synthesis in Progressive Human Nonalcoholic Fatty Liver Disease. April D. Lake, et al. Toxicol Appl Pharmacol. ;268(2):132-140. PMC3627549, F6
Automatic matches of the figure's words to Homo sapiens gene names (unchecked): CYP7B1, HSD3B7, AKR1D1, CYP8B1, CYP27A1, BAAT, GCA

Caption: A simplified schematic of the hepatic classical and alternative pathways of BA synthesis in human NASH is provided. Increased levels of metabolites (TCA, TDCA, GCDCA and taurine) are shown in red. Gene expression increases of metabolizing enzymes (BAAT, CYP7B1) are also shown in red. Decreased metabolite levels (CA, GDCA) and enzyme gene expression (CYP27A1, CYP8B1, and HSD3B7) is represented in blue. Unchanged metabolites (CDCA/DCA, GUDCA, TUCA, TUDCA, GCA) and enzymes (CYP7A1, AKR1D1) are shown in black. Note: Not every enzymatic step in BA synthesis and systemic enterohepatic recycling of BAs is shown in this schematic. This pathway is adapted and modified from () and ().
